Complex: CSK-FYN-PAG1 complex
Species: Homo sapiens
Database: CORUM
Description: In anergic T cells, PAG1 is hyperphosphorylated at the CSK binding site, leading to enhanced CSK recruitment and inhibitory tyrosine phosphorylation within FYN. PAG1, a transmembrane adaptor that localizes within the lipid rafts, negatively regulates Src kinase activity by recruiting the C-terminal Src kinase (Csk) to the membrane.
Functions: T cell anergy
Cell line: anergic T cells
Purification: coimmunoprecipitation
Reference: PMID 17389760

Subunits (3):
- FYN (FYN proto-oncogene, Src family tyrosine kinase): Tyrosine-protein kinase Fyn
- PAG1 (phosphoprotein membrane anchor with glycosphingolipid microdomains 1): Phosphoprotein associated with glycosphingolipid-enriched microdomains 1
- CSK (C-terminal Src kinase): Tyrosine-protein kinase CSK
